Disease: Disorders of adaptive immunity
KEGG disease H02526
Category: Immune system disease

T cells and B cells are the primary cells of the adaptive immune system. B cells mediate antibody production and play a major role in antibody-mediated immunity. T cells govern cell-mediated immune responses. Since B-cell-mediated antibody production requires intact T-cell function, most T-cell defects lead to "Combined immunodeficiency disorders".

Genes:
(IMD13) UNC119 (unc-119 lipid binding chaperone)
(IMD41) IL2RA (interleukin 2 receptor subunit alpha)
(IMD46) TFRC (transferrin receptor)
(IMD52) LAT (linker for activation of T cells)
(IMD53) RELB (RELB proto-oncogene, NF-kB subunit)
(IMD56) IL21R (interleukin 21 receptor)
(IMD60) BACH2 (BACH transcriptional regulator 2)
(IMD62) ARHGEF1 (Rho guanine nucleotide exchange factor 1)
(IMD64) RASGRP1 (RAS guanyl releasing protein 1)
(IMD66) MRTFA (myocardin related transcription factor A)
(IMD70) IVNS1ABP (influenza virus NS1A binding protein)
(IMD72) NCKAP1L (NCK associated protein 1 like)
(IMD76) FCHO1 (FCH and mu domain containing endocytic adaptor 1)
(IMD78) TPP2 (tripeptidyl peptidase 2)
(IMD79) CD4 (CD4 molecule)
(IMD81) LCP2 (lymphocyte cytosolic protein 2)
(IMD82) SYK (spleen associated tyrosine kinase)
(IMD84) IKZF3 (IKAROS family zinc finger 3)
(IMD86) SPPL2A (signal peptide peptidase like 2A)
(IMD87) DEF6 (DEF6 guanine nucleotide exchange factor)
(IMD88) TBX21 (T-box transcription factor 21)
(IMD89) CARD10 (caspase recruitment domain family member 10)
(IMD92) REL (REL proto-oncogene, NF-kB subunit)
(IMD93) FNIP1 (folliculin interacting protein 1)
(IMD99) CTNNBL1 (catenin beta like 1)
(IMD123) CD28 (CD28 molecule)

Pathways:
PI3K-Akt signaling pathway (hsa04151)
B cell receptor signaling pathway (hsa04662)
T cell receptor signaling pathway (hsa04660)
Platelet activation (hsa04611)
Natural killer cell mediated cytotoxicity (hsa04650)
Th17 cell differentiation (hsa04659)
Th1 and Th2 cell differentiation (hsa04658)

Networks:
TCR/BCR signaling (nt06537)
Spliceosome (nt06547)

Parent group:
Primary immunodeficiency disease

Subgroups:
Agammaglobulinemias
Common variable immunodeficiency
T-B+Severe combined immunodeficiency (SCIDs)
T-B-Severe combined immunodeficiency (SCIDs)
T+B+Severe combined immunodeficiencies (SCIDs)
Combined immunodeficiency
Activated PI3K-delta syndrome
Other humoral immunodeficiencies
Autoimmune lymphoproliferative syndromes
Familial hemophagocytic lymphohistiocytosis
Immunodeficiency associated with DNA repair defects

Classification:
Human diseases in ICD-11 classification > 04 Diseases of the immune system > Primary immunodeficiencies > 4A01  Primary immunodeficiencies due to disorders of adaptive immunity
Pathway-based classification of diseases > Replication, repair and transcription > nt06547  Spliceosome
Pathway-based classification of diseases > Immune system > nt06537  TCR/BCR signaling

Cross-references:
ICD-11: 4A01
MeSH: D000081207
OMIM: 615518 606367 616740 617514 617585 615207 618394 618459 618534 618847 618969 618982 619164 619220 619238 619374 619381 619437 619549 619573 619630 619632 619652 619705 619846 620901

References:
McCusker C and Warrington R. Primary immunodeficiency. Allergy Asthma Clin Immunol 7 Suppl 1:S11 (2011) doi:10.1186/1710-1492-7-S1-S11
Gorska MM and Alam R. A mutation in the human Uncoordinated 119 gene impairs TCR signaling and is associated with CD4 lymphopenia. Blood 119:1399-406 (2012) PMID:22184408 [IMD13]
Caudy AA et al. CD25 deficiency causes an immune dysregulation, polyendocrinopathy, enteropathy, X-linked-like syndrome, and defective IL-10 expression from CD4 lymphocytes. J Allergy Clin Immunol 119:482-7 (2007) PMID:17196245 [IMD41]
Jabara HH et al. A missense mutation in TFRC, encoding transferrin receptor 1, causes combined immunodeficiency. Nat Genet 48:74-8 (2016) PMID:26642240 [IMD46]
Keller B et al. Early onset combined immunodeficiency and autoimmunity in patients with loss-of-function mutation in LAT. J Exp Med 213:1185-99 (2016) PMID:27242165 [IMD52]
Sharfe N et al. The effects of RelB deficiency on lymphocyte development and function. J Autoimmun 65:90-100 (2015) PMID:26385063 [IMD53]
Afzali B et al. BACH2 immunodeficiency illustrates an association between super-enhancers and haploinsufficiency. Nat Immunol 18:813-823 (2017) PMID:28530713 [IMD60]
Bouafia A et al. Loss of ARHGEF1 causes a human primary antibody deficiency. J Clin Invest 129:1047-1060 (2019) PMID:30521495 [IMD62]
Mao H et al. RASGRP1 mutation in autoimmune lymphoproliferative syndrome-like disease. J Allergy Clin Immunol 142:595-604.e16 (2018) PMID:29155103 [IMD64]
Record J et al. Immunodeficiency and severe susceptibility to bacterial infection associated with a loss-of-function homozygous mutation of MKL1. Blood 126:1527-35 (2015) PMID:26224645 [IMD66]
Thaventhiran JED et al. Whole-genome sequencing of a sporadic primary immunodeficiency cohort. Nature 583:90-95 (2020) PMID:32499645 [IMD70]
Cook SA et al. HEM1 deficiency disrupts mTORC2 and F-actin control in inherited immunodysregulatory disease. Science 369:202-207 (2020) PMID:32647003 [IMD72]
Lyszkiewicz M et al. Human FCHO1 deficiency reveals role for clathrin-mediated endocytosis in development and function of T cells. Nat Commun 11:1031 (2020) PMID:32098969 [IMD76]
Stepensky P et al. Early-onset Evans syndrome, immunodeficiency, and premature immunosenescence associated with tripeptidyl-peptidase II deficiency. Blood 125:753-61 (2015) PMID:25414442 [IMD78]
Lisco A et al. Lost in Translation: Lack of CD4 Expression due to a Novel Genetic Defect. J Infect Dis 223:645-654 (2021) PMID:33471124 [IMD79]
Lev A et al. Inherited SLP76 deficiency in humans causes severe combined immunodeficiency, neutrophil and platelet defects. J Exp Med 218:e20201062 (2021) PMID:33231617 [IMD81]
Wang L et al. Gain-of-function variants in SYK cause immune dysregulation and systemic inflammation in humans and mice. Nat Genet 53:500-510 (2021) PMID:33782605 [IMD82]
Yamashita M et al. A variant in human AIOLOS impairs adaptive immunity by interfering with IKAROS. Nat Immunol 22:893-903 (2021) PMID:34155405 [IMD84]
Kong XF et al. Disruption of an antimycobacterial circuit between dendritic and helper T cells in human SPPL2a deficiency. Nat Immunol 19:973-985 (2018) PMID:30127434 [IMD86]
Fournier B et al. DEF6 deficiency, a mendelian susceptibility to EBV infection, lymphoma, and autoimmunity. J Allergy Clin Immunol 147:740-743.e9 (2021) PMID:32562707 [IMD87]
Yang R et al. High Th2 cytokine levels and upper airway inflammation in human inherited T-bet deficiency. J Exp Med 218:212431 (2021) PMID:34160550 [IMD88]
Yang DH et al. Mutant CARD10 in a family with progressive immunodeficiency and autoimmunity. Cell Mol Immunol 17:782-784 (2020) PMID:32238915 [IMD89]
Levy R et al. Inherited human c-Rel deficiency disrupts myeloid and lymphoid immunity to multiple infectious agents. J Clin Invest 131:150143 (2021) PMID:34623332 [IMD92]
Niehues T et al. Mutations of the gene FNIP1 associated with a syndromic autosomal recessive immunodeficiency with cardiomyopathy and pre-excitation syndrome. Eur J Immunol 50:1078-1080 (2020) PMID:32181500 [IMD93]
Kuhny M et al. Disease-associated CTNNBL1 mutation impairs somatic hypermutation by decreasing nuclear AID. J Clin Invest 130:4411-4422 (2020) PMID:32484799 [IMD99]
Beziat V et al. Humans with inherited T cell CD28 deficiency are susceptible to skin papillomaviruses but are otherwise healthy. Cell 184:3812-3828.e30 (2021) PMID:34214472 [IMD123]
